Organism: Homo sapiens
Source: HPMR, functional category of intercellular communication
Parent category: receptor

Members (5):
- ACVR2A, ACVR2B, AMHR2, BMPR2, TGFBR2

Category: type 2 receptor serine threonine kinase tgf beta serine threonine kinase